SRR signaling
Parkinson's Disease Map. Organism: Homo sapiens.

Reactions and influences:
- L-NIO [cortex] inhibits NOS3 [arteriole] (PMID 23386721)
- NOS3 [arteriole] inhibits 20-HETE [arteriole] (PMID 23386721)
- 20-HETE [arteriole] inhibits vasodilation [arteriole] (PMID 23386721)
- AP5 [cortex] inhibits NMDA receptor glutamate site [arteriole] (PMID 23386721)
- NMDA receptor glycine/D-serine site [arteriole] + NMDA receptor glutamate site [arteriole] triggers NMDA glutamate receptor activity [arteriole] (PMID 23386721)
- NMDA glutamate receptor activity [arteriole] activates NOS3 [arteriole] (PMID 23386721)
- IL4 [cortex] activates APOE {active} [microglia] (PMID 22565378)
- IL4 [cortex] activates CYBB mRNA [nucleus] (PMID 22565378)
- IL4 [cortex] inhibits NCF1 mRNA [nucleus] (PMID 22565378)
- APP [cortex] + IL4 [cortex] => APOE {active} [microglia] (association; PMID 22565378)
- IL4 [cortex] inhibits NCF2 mRNA [nucleus] (PMID 22565378)
- IL4 [cortex] activates CHI3L1 mRNA [nucleus] (PMID 22565378)
- IL4 [cortex] and IL1B [cortex] inhibits CYBB mRNA [nucleus] (PMID 22565378)
- IL4 [cortex] activates ARG1 mRNA [nucleus] (PMID 22565378)
- APP [cortex] and IL4 [cortex] inhibits NCF1 mRNA [nucleus] (PMID 22565378)
- IL4 [cortex] inhibits NOX1 mRNA [nucleus] (PMID 22565378)
- IL4 [cortex] inhibits CYBB mRNA [nucleus] (PMID 22565378)
- IL4 [cortex] activates NCF2 mRNA [nucleus] (PMID 22565378)
- IL4 [cortex] activates NOX1 mRNA [nucleus] (PMID 22565378)
- IL4 [cortex] inhibits APP [cortex] (PMID 22565378)
- IL4 [cortex] and IL1B [cortex] inhibits NOX1 mRNA [nucleus] (PMID 22565378)
- IL4 [cortex] activates SRR mRNA [nucleus] (PMID 22565378)
- APOE {active} [microglia] activates activated microglia M1 [microglia] (PMID 22565378)
- CHI3L1 mRNA [nucleus] activates activated microglia M1 [microglia] (PMID 22565378)
- ARG1 mRNA [nucleus] activates activated microglia M1 [microglia] (PMID 22565378)
- APP [cortex] inhibits NCF2 mRNA [nucleus] (PMID 22565378)
- APP [cortex] inhibits NCF1 mRNA [nucleus] (PMID 22565378)
- APP [cortex] activates SLC7A11 mRNA [nucleus] (PMID 22565378)
- APP [cortex] inhibits CYBB mRNA [nucleus] (PMID 22565378)
- APP [cortex] inhibits CHI3L1 mRNA [nucleus] (PMID 22565378)
- L-glutamate [microglia] => L-glutamate [cortex] (transport; requires SLC7A11 mRNA [nucleus]; PMID 22565378)
- L-glutamate [cortex] activates NMDA receptor glutamate site [arteriole] (PMID 23386721)
- SRR mRNA [nucleus] activates activated microglia M1 [microglia] (PMID 22565378)
- SRR mRNA [nucleus] => SRR [granule neuron] (translation; PMID 22507034)
- SRR mRNA [nucleus] => SRR [HAPI microglia] (translation; PMID 15681805)
- L-serine [granule neuron] => D-serine [granule neuron] (catalysed by SRR [granule neuron]; PMID 22507034)
- D-serine [granule neuron] activates NMDA receptor [granule neuron] (PMID 22507034)
- D-serine [granule neuron] => D-serine [granule neuron] (transport; PMID 22507034)
- NMDA receptor [granule neuron] inhibits apoptosis [granule neuron] (PMID 22507034)
- NMDA receptor [granule neuron] activates late phase of apoptosis [granule neuron] (PMID 22507034)
- apoptosis [granule neuron] activates late phase of apoptosis [granule neuron] (PMID 22507034)
- apoptosis [granule neuron] activates UPS [granule neuron] (PMID 22507034)
- apoptosis [granule neuron] activates JNKs (MAPK10:MAPK9:MAPK8) [granule neuron] (PMID 22507034)
- UPS [granule neuron] inhibits SRR mRNA [nucleus] (PMID 22507034)
- JNKs (MAPK10:MAPK9:MAPK8) [granule neuron] inhibits SRR mRNA [nucleus] (PMID 22507034)
- SRR [HAPI microglia] => SRR steady‐state dimer (SRR) {active} [HAPI microglia] (association; inhibited by peroxynitrite [HAPI microglia]; requires LPS [brain]; PMID 15681805)
- SRR [HAPI microglia] => inactive SDS/betaME‐resistant SRR dimer (SRR) [HAPI microglia] (requires nitric oxide [HAPI microglia], peroxynitrite [HAPI microglia]; possibly inhibited by nitric oxide [HAPI microglia]; PMID 22354542)
- SRR steady‐state dimer (SRR) {active} [HAPI microglia] activates NMDA glutamate receptor activity [neuron] (PMID 22354542)
- inactive SDS/betaME‐resistant SRR dimer (SRR) [HAPI microglia] inhibits NMDA glutamate receptor activity [neuron] (PMID 22354542)
- LPS [brain] activates NADPH oxidase complex [HAPI microglia] (PMID 22354542)
- LPS [brain] activates NOS2 [HAPI microglia] (PMID 22354542)
- LPS [brain] activates JNK [nucleus] (PMID 22354542)
- NADPH oxidase complex [HAPI microglia] activates nitric oxide [HAPI microglia] (PMID 22354542)
- superoxide [HAPI microglia] + nitric oxide [HAPI microglia] => peroxynitrite [HAPI microglia] (association; PMID 22354542)
- NOS2 [HAPI microglia] activates nitric oxide [HAPI microglia] (PMID 22354542)
- AP-1 transcription factor (FOS:JUNB) [nucleus] => AP-1 transcription factor (JUNB {phosphorylated}:FOS) {active} [nucleus] (catalysed by JNK [nucleus]; PMID 15681805)
- AP-1 transcription factor (JUNB {phosphorylated}:FOS) {active} [nucleus] + SRR gene [nucleus] => SRR gene:AP-1 transcription factor (JUNB {phosphorylated}:FOS) {active} [nucleus] (association; PMID 15681805)
- SRR gene:AP-1 transcription factor (JUNB {phosphorylated}:FOS) {active} [nucleus] => SRR mRNA [nucleus] (transcription; inhibited by dexamethasone [HAPI microglia]; PMID 15681805)
- APP [brain] activates JNK [nucleus] (PMID 15681805)
- FBXO22 {isoform 1} [nucleus] inhibits KDM4A [nucleus] (PMID 25336657)
- GAPDH [neuron] => GAPDH [nucleus] (requires neuron death [neuron]; PMID 26553873)
- LMNA [nucleus] + SRR [nucleus] + GAPDH [nucleus] => LMNA:GAPDH:SRR [nucleus] (association; PMID 26553873)
- LMNA:GAPDH:SRR [nucleus] inhibits D-serine biosynthetic process [neuron] (PMID 26553873)
- L-serine [neuron] => D-serine [neuron] (catalysed by SRR [neuron], D-serine biosynthetic process [neuron]; PMID 23884950, 26553873)
- D-serine [neuron] => D-serine [CA1] (transport; catalysed by SLC7A10 [neuron]; PMID 23426681)
- D-serine [neuron] => D-serine [cortex] (transport; requires TGFB1 [cortex]; PMID 21070240, 23055518)
- D-serine [CA1] activates long-term synaptic potentiation [CA1] (PMID 23426681)
- D-serine [CA1] activates NMDA glutamate receptor activity [neuron] (PMID 23426681)
- D-serine [cortex] activates NMDA receptor [neuron] (PMID 23055518)
- D-serine [cortex] activates NMDA receptor glycine/D-serine site [arteriole] (PMID 23386721)
- D-serine [cortex] + L-serine [astrocyte] => D-serine [astrocyte] + L-serine [cortex] (catalysed by SLC1A4 [astrocyte]; PMID 30185558)
- NMDA receptor [neuron] activates synaptogenesis [neuron] (PMID 23055518)
- NMDA receptor [neuron] activates long-term synaptic potentiation [neuron] (PMID 23485803)
- SRR [neuron] => SRR [nucleus] (transport; requires neuron death [neuron], NMDA receptor [neuron]; PMID 26553873)
- SRR [nucleus] inhibits D-serine biosynthetic process [neuron] (PMID 26553873)
- SRR [nucleus] => SRR [neuron] (transport; catalysed by nucleocytoplasmic shuttling [neuron]; PMID 26553873)
- SRR [nucleus] => SRR [astrocyte] (transport; catalysed by nucleocytoplasmic shuttling [astrocyte]; PMID 26553873)
- SRR [neuron] may activate SRR [neuron] (PMID 25870284)
- SRR [neuron] + FBXO22 {isoform 3} [neuron] => SRR : FBXO22b (SRR:FBXO22 {isoform 3}) [neuron] (association; PMID 25336657)
- SRR [neuron] + FBXO22 {isoform 1} [neuron] => SRR : FBXO22a (FBXO22 {isoform 1}:SRR) [neuron] (association; PMID 25336657)
- SRR [neuron] => SRR [nucleus] (inhibited by SRR : FBXO22a (FBXO22 {isoform 1}:SRR) [neuron]; PMID 25336657)
- SRR [neuron] activates D-serine biosynthetic process [neuron] (PMID 26553873)
- SRR [neuron] => SRR {phosphorylated at S} [neuron] (catalysed by PRKCA {phosphorylated at S657, active} [neuron]; PMID 21070240)
- SRR : FBXO22a (FBXO22 {isoform 1}:SRR) [neuron] activates D-serine biosynthetic process [neuron] (PMID 25336657)
- L-serine [astrocyte] => D-serine [astrocyte] (catalysed by SRR [astrocyte], SRR [vesicle], D-serine biosynthetic process [astrocyte]; PMID 25336657, 23386721, 23055518, 23426669)
- L-serine [astrocyte] => D-serine [astrocyte] (catalysed by SRR [astrocyte]; PMID 23884950)
- SRR [astrocyte] activates D-serine biosynthetic process [astrocyte]
- SRR [astrocyte] may activate SRR [astrocyte] (PMID 25870284)
- SRR [astrocyte] + pyridoxal 5'-phosphate [astrocyte] => SRR:pyridoxal 5'-phosphate [astrocyte] (association; PMID 20106978, 12560076)
- SRR [astrocyte] activates SRR:pyridoxal 5'-phosphate [astrocyte] (PMID 21070240)
- SRR [astrocyte] activates SDS [astrocyte] (PMID 27585868)
- BAX [astrocyte] => BAX [mitochondrial matrix] (transport; inhibited by SRR [astrocyte]; PMID 27585868)
- L-serine [astrocyte] => D-serine [astrocyte] (catalysed by SRR [astrocyte]; PMID 22117806)
- SRR [astrocyte] => SRR [nucleus] (transport; requires neuron death [astrocyte]; PMID 26553873)
- SRR [astrocyte] + PICK1 [astrocyte] => SRR:PICK1 [astrocyte] (association; requires PRKCA [astrocyte]; PMID 21106840)
- SRR [astrocyte] => SRR {phosphorylated at S} [astrocyte] (catalysed by PRKCA {phosphorylated at S657, active} [astrocyte]; PMID 21070240)
- ATP [astrocyte] + D-serine [astrocyte] + Mg2+ [astrocyte] => H2O [astrocyte] + pyruvic acid [astrocyte] + NH3 [astrocyte] (catalysed by SRR:pyridoxal 5'-phosphate [astrocyte])
- O2 [astrocyte] + D-serine [astrocyte] + H2O [astrocyte] => NH4+ [astrocyte] + 3-hydroxypyruvate [astrocyte] + hydrogen peroxide [astrocyte] (catalysed by DAO [astrocyte]; PMID 23386721, 23055518)
- D-serine [astrocyte] => D-serine [cortex] (transport; requires astrocyte activation [astrocyte]; PMID 23386721)
- D-serine [astrocyte] => D-serine [striatum] (transport; PMID 22117806)
- D-serine [astrocyte] => D-serine [cortex] (transcription; requires TGFB receptor signaling pathway [astrocyte]; PMID 23055518)
- D-serine [astrocyte] => D-serine [vesicle] (transport; requires synaptic vesicle lumen acidification [vesicle], Cl- [vesicle], L-glutamate [vesicle]; PMID 23426669)
- pyruvic acid [astrocyte] => acetyl CoA [mitochondrial matrix] + ATP [mitochondrial matrix] (catalysed by pyruvate dehydrogenase complex [mitochondrial matrix]; PMID 27585868)
- O-phospho-L-serine [astrocyte] + H2O [astrocyte] => L-serine [astrocyte] + phosphate(3−) [astrocyte] (catalysed by PSPH : Mg2+ dimer (PSPH:Mg2+) [astrocyte])
- ATP [astrocyte] + L-serine [astrocyte] + Mg2+ [astrocyte] => D-serine [astrocytic vesicle] (catalysed by SRR:pyridoxal 5'-phosphate [astrocyte]; PMID 21070240, 21106840)
- L-serine [astrocyte] => L-serine [astrocyte] (transport; PMID 23884950)
- ATP [astrocyte] + L-serine [astrocyte] + Mg2+ [astrocyte] => D-serine [astrocyte] (catalysed by SRR:pyridoxal 5'-phosphate [astrocyte]; PMID 23884950)
- L-serine [astrocyte] => NH3 [astrocyte] + pyruvic acid [astrocyte] + H2O [astrocyte] (catalysed by SRR:pyridoxal 5'-phosphate [astrocyte]; PMID 21070240)
- L-serine [astrocyte] => L-serine [CA1] (transport; requires EPHA4 [astrocyte], EPHB3 [astrocyte]; PMID 21655447)
- L-serine [astrocyte] + serine racemase activity [astrocyte] => NH3 [astrocyte] + pyruvic acid [astrocyte] + H2O [astrocyte] (catalysed by SRR:pyridoxal 5'-phosphate [astrocyte], SDS [astrocyte]; PMID 12560076)
- L-serine [astrocyte] => L-serine [neuron] (transport; PMID 23884950)
- L-serine [astrocyte] => D-serine [astrocyte] (catalysed by SRR {active}:ATP [astrocyte]; PMID 25870284)
- serine racemase activity [astrocyte] + L-serine [astrocyte] + ATP [astrocyte] => D-serine [astrocyte] (catalysed by SRR:pyridoxal 5'-phosphate [astrocyte]; PMID 12560076, 27585868, 28533113)
- D-serine [astrocytic vesicle] => D-serine [astrocytic vesicle] (transport; requires Ca2+ [astrocyte], vesicle fusion [astrocytic vesicle]; PMID 21070240, 23485803, 21655447, 21106840)
- D-serine [astrocytic vesicle] activates NMDA receptor [neuron]
- D-serine [astrocytic vesicle] activates induction of synaptic plasticity by chemical substance [neuron] (PMID 21106840)
- ATP [neuron] + L-serine [neuron] + Mg2+ [neuron] => D-serine [neuron] (catalysed by SRR:pyridoxal 5'-phosphate [neuron]; PMID 23884950)
- ATP [neuron] + L-serine [neuron] + Mg2+ [neuron] => D-serine [neuron] (catalysed by SRR:pyridoxal 5'-phosphate [neuron]; PMID 23426681)
- D-serine [striatum] activates NMDA receptor [striatal neuron] (PMID 28533113)
- L-glutamate [astrocyte] => L-glutamate [vesicle] (transport; requires D-serine [vesicle], synaptic vesicle lumen acidification [vesicle]; PMID 23426669)
- D-serine [vesicle] => D-serine [cortex] (PMID 23426669)
- L-glutamate [vesicle] => L-glutamate [cortex] (PMID 23426669)
- BCL2 [mitochondrial matrix] => BCL2 {phosphorylated at S70} [mitochondrial matrix] (requires SRR:pyridoxal 5'-phosphate [astrocyte]; PMID 27585868)
- BCL2 {phosphorylated at S70} [mitochondrial matrix] inhibits apoptosis [astrocyte] (PMID 27585868)
- apoptosis [astrocyte] activates CYCS [astrocyte] (PMID 27585868)
- apoptosis [astrocyte] activates CASP3 [astrocyte] (PMID 27585868)
- BAX [mitochondrial matrix] activates apoptosis [astrocyte] (PMID 27585868)
- SRR:PICK1 [astrocyte] activates SRR:pyridoxal 5'-phosphate [astrocyte] (PMID 21106840)
- DCKA [cortex] inhibits NMDA receptor glycine/D-serine site [arteriole] (PMID 23386721)
- ACPD [cortex] activates Metabotropic Glutamate Receptor [astrocyte] (PMID 23386721)
- Ca2+ [cortex] => Ca2+ [astrocyte] (transport; requires NP-EGTA [cortex], Metabotropic Glutamate Receptor [astrocyte]; PMID 23386721)
- Ca2+ [astrocyte] activates astrocyte activation [astrocyte] (PMID 23386721)
- Ca2+ [astrocyte] activates serine racemase activity [astrocyte] (PMID 12560076)
- astrocyte activation [astrocyte] activates prostaglandin E2 [astrocyte] (PMID 23386721)
- L-glutamate [astrocyte] => L-glutamate [cortex] (transport; requires astrocyte activation [astrocyte]; PMID 23386721)
- prostaglandin E2 [astrocyte] activates vasodilation [arteriole] (PMID 23386721)
- BME [cortex] activates ER stress response [neuron] (PMID 26553873)
- ER stress response [neuron] activates neuron death [neuron] (PMID 26553873)
- MAPT [neuron] => protofibril (MAPT) [neuron] (transport; requires L-glutamate [neuron]; PMID 22565378)
- MAPT [neuron] => MAPT [axon] (transport; PMID 22565378)
- MAPT [axon] => MAPT [axonal varicosity] (transport; requires PKA {active} [neuron]; PMID 22565378)
- MAPT [axon] => protofibril (MAPT) [axon] (requires L-glutamate [neuron]; PMID 22565378)
- MAPT [axon] => MAPT [post synapse] (transport; requires PKA {active} [neuron]; PMID 22565378)
- ER stress response [astrocyte] activates neuron death [astrocyte] (PMID 26553873)
- etoposide [cortex] activates neuron death [neuron] (PMID 26553873)
- L-glutamate [neuron] activates neuron death [neuron] (PMID 22565378)
- L-glutamate [neuron] inhibits NOX1 mRNA [nucleus] (PMID 22565378)
- SYP [neuron] => protofibril (SYP) [neuron] (transport; requires PKA {active} [neuron]; PMID 22565378)
- protofibril (SYP) [neuron] inhibits synapse [post synapse] (PMID 22565378)
- L-glutamate [astrocyte] => glutamate catabolic process [astrocyte] (catalysed by glutamate dehydrogenase (GLUD2:GLUD1) [astrocyte]; PMID 23386721)
- dibutyryl cAMP [neuron] activates PKA {active} [neuron] (PMID 22565378)
- PKA {active} [neuron] activates NOX1 mRNA [nucleus] (PMID 22565378)
- PKA {active} [neuron] activates NCF1 mRNA [nucleus] (PMID 22565378)
- PKA {active} [neuron] activates MAPT [post synapse] (PMID 22565378)
- FBXO22 [astrocyte] activates SRR [astrocyte] (PMID 25336657)
- IBMX [neuron] inhibits cyclic nucleotide phosphodiesterase [neuron] (PMID 22565378)
- cyclic nucleotide phosphodiesterase [neuron] inhibits cAMP [neuron] (PMID 22565378)
- cAMP [neuron] activates PKA {active} [neuron] (PMID 22565378)
- cAMP [neuron] activates FOS mRNA [nucleus] (PMID 22565378)
- glycine [cortex] activates NMDA receptor [neuron] (PMID 30185558)
- dibutyryl cAMP [cortex] activates PKA {active} [microglia] (PMID 22565378)
- PKA {active} [microglia] inhibits NCF1 mRNA [nucleus] (PMID 22565378)
- PKA {active} [microglia] inhibits NOX1 mRNA [nucleus] (PMID 22565378)
- PKA {active} [microglia] inhibits CYBB mRNA [nucleus] (PMID 22565378)
- PKA {active} [microglia] activates SRR mRNA [nucleus] (PMID 22565378)
- PKA {active} [microglia] activates ARG1 mRNA [nucleus] (PMID 22565378)
- caffeine [neuron] inhibits cyclic nucleotide phosphodiesterase [neuron] (PMID 22565378)
- SNP [HAPI microglia] activates nitric oxide [HAPI microglia] (PMID 22354542)
- SNAP [HAPI microglia] activates nitric oxide [HAPI microglia] (PMID 22354542)
- SRR {active}:ATP [astrocyte] + GAPDH [astrocyte] => GAPDH:SRR [astrocyte] (association; requires glycolysis [astrocyte], ATP [astrocyte], D-glyceraldehyde 3-phosphate [astrocyte]; inhibited by NAD(+) [astrocyte], NADH [astrocyte]; PMID 25870284)
- D-glyceraldehyde 3-phosphate [astrocyte] + NAD(+) [astrocyte] => 3-phospho-D-glyceroyl dihydrogen phosphate [astrocyte] + NADH [astrocyte] (catalysed by GAPDH [astrocyte]; PMID 25870284)
- SRR {active}:ATP [astrocyte] => SRR [astrocyte] + ATP [astrocyte] (dissociation; requires NADH [astrocyte]; PMID 25870284)
- 3-phospho-D-glyceric acid [astrocyte] + NAD(+) [astrocyte] => H+ [astrocyte] + 3-phosphonooxypyruvic acid [astrocyte] + NADH [astrocyte] (catalysed by PHGDH tetramer (PHGDH) [astrocyte])
- 3-phosphonooxypyruvic acid [astrocyte] + L-glutamate(1−) [astrocyte] => O-phospho-L-serine [astrocyte] + 2-oxoglutarate(2−) [astrocyte] (catalysed by PSAT1 : PXLP dimer (PSAT1:pyridoxal 5'-phosphate) [astrocyte])
- H+ [astrocyte] => H+ [vesicle] (transport; catalysed by V-ATPase [vesicle]; PMID 23426669)
- H+ [vesicle] activates proton transmembrane transport [vesicle] (PMID 23426669)
- proton transmembrane transport [vesicle] activates synaptic vesicle lumen acidification [vesicle] (PMID 23426669)
- MPP+ [astrocyte] activates glycolysis [astrocyte] (PMID 25870284)
- MPP+ [astrocyte] activates NADH [astrocyte] (PMID 25870284)
- glycolysis [astrocyte] inhibits D-serine [astrocyte] (PMID 25870284)
- MK-801 [cortex] inhibits NMDA receptor [neuron]
- Spermine NONOate [brain] activates nitric oxide [HAPI microglia] (PMID 22354542)
- TGFB1 [cortex] activates voltage-gated sodium channel activity [neuron] (PMID 23055518)
- TGFB1 [cortex] activates TGFB receptor signaling pathway [astrocyte] (PMID 23055518)
- IL1B [cortex] activates SLC7A11 mRNA [nucleus] (PMID 22565378)
- 6-OHDA [substantia nigra] activates positive regulation of oxidative stress-induced neuron death [substantia nigra] (PMID 26172319)
- 6-OHDA [substantia nigra] activates D-serine [motor cortex] (PMID 26172319)
- positive regulation of oxidative stress-induced neuron death [substantia nigra] activates D-serine [striatum] (PMID 26172319)
- positive regulation of oxidative stress-induced neuron death [substantia nigra] inhibits SLC17A6 [vesicle] (PMID 26172319)
- positive regulation of oxidative stress-induced neuron death [substantia nigra] inhibits SLC17A7 [vesicle] (PMID 26172319)
- positive regulation of oxidative stress-induced neuron death [substantia nigra] inhibits SLC1A3 [astrocyte] (PMID 26172319)
- L-serine [pyramidal neuron] => D-serine [pyramidal neuron] (catalysed by SRR [pyramidal neuron]; PMID 23884950)
- Mn2+ [astrocyte] activates serine racemase activity [astrocyte] (PMID 12560076)
- 13J [striatum] inhibits SRR [astrocyte] (PMID 28533113)
- staurosporine [astrocyte] activates apoptosis [astrocyte] (PMID 27585868)
- D-isoleucine [neuron] activates SLC7A10 [neuron] (PMID 23426681)
- glycine [neuron] => glycine [CA1] (transport; catalysed by SLC7A10 [neuron]; PMID 23426681)
- SLC7A10 [neuron] activates antiporter activity [neuron] (PMID 23426681)
- glycine [CA1] activates NMDA glutamate receptor activity [neuron] (PMID 23426681)
- PICK1 [astrocyte] + EPHA4 [astrocyte] => EPHA4:PICK1 [astrocyte] (association; inhibited by EFNB3 [CA1]; PMID 21106840)
- PICK1 [astrocyte] + EPHB3 [astrocyte] => EPHB3:PICK1 [astrocyte] (association; inhibited by EFNB3 [CA1]; PMID 21106840)
- EPHA4:PICK1 [astrocyte] activates SRR:pyridoxal 5'-phosphate [astrocyte] (PMID 21106840)
- EPHB3:PICK1 [astrocyte] activates SRR:pyridoxal 5'-phosphate [astrocyte] (PMID 21106840)
- L-serine [striatal neuron] => D-serine [striatal neuron] (catalysed by SRR [striatal neuron]; PMID 22117806)
- Mg2+ [astrocyte] activates serine racemase activity [astrocyte] (PMID 12560076)
- MPP+ [substantia nigra] activates SRR [astrocyte] (PMID 22117806)
- MPP+ [substantia nigra] activates D-serine [astrocyte] (PMID 22117806)
- MPP+ [substantia nigra] activates neuron death [DA neuron] (PMID 22117806)
- MPP+ [substantia nigra] activates SRR [striatal neuron] (PMID 22117806)
- neuron death [DA neuron] activates astrocyte activation [substantia nigra] (PMID 22117806)
- PRKCA {phosphorylated, active} [astrocyte] => PRKCA [astrocyte] (requires EPHB3 [astrocyte], EPHA4 [astrocyte]; PMID 21106840)
- SNARE [astrocyte] activates vesicle fusion [astrocytic vesicle] (PMID 23485803)
- glutamine [astrocyte] => glutamine [CA1] (transport; requires EPHB3 [astrocyte], EPHA4 [astrocyte]; PMID 21655447)
- KCl [cerebellum] activates apoptosis [granule neuron] (PMID 22507034)
- dizocilpine [granule neuron] inhibits NMDA receptor [granule neuron] (PMID 22507034)
- EFNB3 [CA1] activates EPHB3 [astrocyte] (PMID 21106840)
- EFNB3 [CA1] activates EPHA4 [astrocyte] (PMID 21106840)
- EPHB3 [astrocyte] => EPHB3 {phosphorylated} [astrocyte] (requires EFNB3 [CA1]; PMID 21106840)
- met‐phen [granule neuron] inhibits SRR [granule neuron] (PMID 22507034)
- PHGDH [astrocyte] activates L-serine biosynthetic process [astrocyte] (PMID 23884950)
- PHGDH [astrocyte] may activate SLC1A4 [astrocyte] (PMID 30185558)
- L-serine biosynthetic process [astrocyte] activates L-serine [astrocyte]
- SLC1A4 [astrocyte] activates axon guidance [striatum] (PMID 30185558)
- SLC1A4 [astrocyte] inhibits microcephaly [striatum] (PMID 30185558)
- SLC1A4 [astrocyte] activates mortor activity [cortex] (PMID 30185558)
- SLC1A4 [astrocyte] may activate PHGDH [astrocyte] (PMID 30185558)
- SLC1A4 [astrocyte] activates glycine/D-serine ratio (glycine:D-serine) [cortex] (PMID 30185558)
- SLC1A4 [astrocyte] activates neuron development [striatum] (PMID 30185558)
- SRR [vesicle] may activate VAMP2 [vesicle] (PMID 23426669)
- VAMP2 [vesicle] may activate SRR [vesicle] (PMID 23426669)

Genes: SRR, MAPK10, MAPK9, MAPK8, GAPDH, PHGDH, PSAT1, PSPH, PICK1, EPHB3, EPHA4, GLUD2, GLUD1, LMNA, MAPT, SYP, JUNB, FOS, FBXO22, SLC7A10, EFNB3, PRKCA, VAMP2, NOX1, CYBB, NCF2, APP, NCF1, IL1B, IL4, DAO, NOS3, SLC17A7, SLC17A6, SLC1A3, TGFB1, SLC1A4, BCL2, SDS, BAX, CYCS, CASP3, KDM4A, ARG1, APOE, CHI3L1, SLC7A11, NOS2

Small molecules and drugs: pyridoxal 5'-phosphate, ATP, Mg2+, glycine, D-serine, L-serine, D-isoleucine, glutamine, pyruvic acid, H2O, NH3, L-glutamate, Cl-, dibutyryl cAMP, IBMX, H+, KCl, ACPD, 20-HETE, prostaglandin E2, DCKA, AP5, Ca2+, NP-EGTA, L-NIO, O2, 3-hydroxypyruvate, hydrogen peroxide, NH4+, dexamethasone, nitric oxide, superoxide, 6-OHDA, MK-801, Mn2+, acetyl CoA, staurosporine, etoposide, MPP+, 13J, BME, caffeine, cAMP, dizocilpine, met‐phen, LPS, peroxynitrite, SNAP, SNP, Spermine NONOate, D-glyceraldehyde 3-phosphate, NADH, NAD(+), 3-phospho-D-glyceroyl dihydrogen phosphate, 3-phospho-D-glyceric acid, 3-phosphonooxypyruvic acid, O-phospho-L-serine, L-glutamate(1−), 2-oxoglutarate(2−), phosphate(3−)

Outcomes and processes: NMDA glutamate receptor activity, antiporter activity, long-term synaptic potentiation, induction of synaptic plasticity by chemical substance, synaptic vesicle lumen acidification, proton transmembrane transport, astrocyte activation, vasodilation, glutamate catabolic process, vesicle fusion, synaptogenesis, voltage-gated sodium channel activity, TGFB receptor signaling pathway, mortor activity, microcephaly, neuron development, axon guidance, serine racemase activity, apoptosis, activated microglia M1, D-serine biosynthetic process, L-serine biosynthetic process, ER stress response, positive regulation of oxidative stress-induced neuron death, neuron death, nucleocytoplasmic shuttling, UPS, late phase of apoptosis, glycolysis